Pathway figure: Crosstalk between glucose signaling pathways in yeast
Paper: The glucose signaling network in yeast. Jeong-Ho Kim, et al. Biochim Biophys Acta. ;1830(11):5204-5210. PMC3785329, Fig. 3
Possible Homo sapiens genes, matched automatically to the figure's text: PRKAG3, UBQLN3, PRKAG2, RFTN1, PRKAA1, KITLG, PRKAR1B, HAND1, PRKAR1A, PRKAB2, PRKAG1, PRKAB1, PRKAR2B, PRKACA, NUDT1, GPHA2, PRKACB, PRKACG, PRKAA2, PRKAR2A

Caption: Schematic diagram of the crosstalk between glucose signaling pathways in yeast. Yck I (Yck1 and Yck2) phosphorylates Mth1 and Std1 upon activation by glucose-bound Rgt2 and Snf3 glucose sensors. Phosphorylated Mth1 and Std1 are ubiquitinated by the SCFGrr1 complex and degraded by the proteasome. The PKA phosphorylation sites in the amino terminal region of Rgt1 are exposed and available for phosphorylation when Mth1 is degraded. Phosphorylated Rgt1 is dissociated form Ssn6-Tup1 and subsequently from DNA, leading to derepression of Rgt1 target genes, such as the HXT and HXK2 genes. The Rgt2/Snf3 pathway regulates itself through glucose-induction of STD1 gene expression. Consequently, the STD1 gene is expressed at the same time that the Std1 protein is degraded in response to glucose []. By contrast, glucose stimulates Mth1 degradation but also represses Mth1 expression via Mig1 and Mig2. Glucose uptake is required for the generation of the glucose repression signal that leads to inactivation of the Snf1 kinase []. Expression of the MIG2 gene is induced by glucose via the Rgt2/Snf3 pathway. Glucose-repression of SNF3 gene expression by Mig1 reflects the probable function of Snf3 as a high affinity glucose sensor, representing another important feature of the interaction between the glucose induction and repression pathways.
